EC 1.1.1.27: L-lactate dehydrogenase (BRENDA) (part 11 of 11)
Reaction: (S)-lactate + NAD+ = pyruvate + NADH + H+

Protein in Parageobacillus thermoglucosidasius: studied in [Cripps 2009]
Function in Parageobacillus thermoglucosidasius: physiological function (Inactivation of the lactate dehydrogenase gene results in a metabolic shift predominantly towards ethanol production. Formic and acetic acids are still produced, the latter in lower amounts than with the wild-type, but, unlike the wild-type strain, significant quantities of pyruvic acid accumulate) [Cripps 2009]
Application in Parageobacillus thermoglucosidasius: synthesis (metabolic engineering of Geobacillus thermoglucosidasius to divert the fermentative carbon flux from a mixed acid pathway, to one in which ethanol becomes the major product, involving elimination of the lactate dehydrogenase and pyruvate formate lyase pathways by disruption of the ldh and pflB genes, respectively, and upregulation of expression of pyruvate dehydrogenase. Strains with all three modifications form ethanol efficiently and rapidly at temperatures in excess of 60°C in yields in excess of 90% of theoretical. The strains also efficiently ferment cellobiose and a mixed hexose and pentose feed) [Cripps 2009]
Names used in Parageobacillus thermoglucosidasius: LDH [Cripps 2009]

Protein in Lactococcus cremoris MG1363: studied in [Zhao 2013]
Natural substrates and products in Lactococcus cremoris MG1363: (S)-lactate + NAD+ <=> pyruvate + NADH + H+ (lactate oxidation does not occur unless pyruvate and especially NADH drop to low levels) [Zhao 2013]; pyruvate + NADH + H+ <=> (S)-lactate + NAD+ [Zhao 2013]
Substrates and products in Lactococcus cremoris MG1363: (S)-lactate + NAD+ <=> pyruvate + NADH + H+ [Zhao 2013]

Protein in Aerococcus viridans: Q44467 [Hiraka 2021]
Variants in Aerococcus viridans: A96L/N212K (mutation increases Km value and eliminates substrate inhibition) [Hiraka 2021]
Application in Aerococcus viridans: analysis (construction of multiplexed direct electron transfer-type lactate and glucose sensors using a fusion enzyme between L-lactate oxidase from Aerococcus viridans, A96L/N212K mutant, which is minimized in its oxidase activity and b-type cytochrome protein. The sensors achieve simultaneous detection of lactate and glucose without cross-talking error, with the detected linear ranges of 0.5-20 mM for lactate and 0.1-5 mM for glucose, sensitivities of 4.1 nA/mM x mm2 for lactate and 56 nA/mM x mm2 for glucose, and limit of detections of 0.41 mM for lactate and 0.057 mM for glucose) [Hiraka 2021]
Names used in Aerococcus viridans: LOX [Hiraka 2021]

Protein in Fusarium graminearum: studied in [Chen 2019]
Function in Fusarium graminearum: physiological function (both the single-gene deletion mutants of isoforms LDHL1 or LDHL2 exhibit phenotypic defects in vegetative growth, sporulation, spore germination, L-lactate biosynthesis and activity. The two L-lactate dehydrogenases are involved in the utilization of carbon sources and maintenance of redox homeostasis during spore germination. The LDHL1 deletion mutant exhibits reduced virulence on wheat spikelets and on corn stigmas) [Chen 2019]
Names used in Fusarium graminearum: LDHL1 [Chen 2019]; LDHL2 [Chen 2019]

Protein in Sporosarcina ureae: studied in [Garvie 1980]
Substrates and products in Sporosarcina ureae: pyruvate + NADH + H+ -> (S)-lactate + NAD+ [Garvie 1980]
Cofactors in Sporosarcina ureae: NADH (coenzyme) [Garvie 1980]

Protein in Lactococcus lactis 760: studied in [Mou 1972]
Substrates and products in Lactococcus lactis 760: (S)-lactate + NAD+ <=> pyruvate + NADH + H+ [Mou 1972]; pyruvate + NADH + H+ <=> (S)-lactate + NAD+ [Mou 1972]

Protein in Mus musculus AKR: studied in [Koiri 2008]
Natural substrates and products in Mus musculus AKR: (S)-lactate + NAD+ <=> pyruvate + NADH + H+ [Koiri 2008]; LDH is critically implicated in tumor growth [Koiri 2008]

Protein in Lactobacillus sp. SK007: studied in [Li 2008]
Natural substrates and products in Lactobacillus sp. SK007: (S)-lactate + NAD+ <=> pyruvate + NADH + H+ [Li 2008]; phenylpyruvate + NADH <=> phenyllactate + NAD+ [Li 2008]

Protein in Aggregatibacter actinomycetemcomitans HK1651 and VT1169: a Gram-negative opportunistic pathogen found exclusively in the mammalian oral cavity in the space between the gums and the teeth known as the gingival crevice, gene AA02769 [Brown 2009]
Natural substrates and products in Aggregatibacter actinomycetemcomitans HK1651 and VT1169: L-lactate + NAD+ <=> pyruvate + NADH + H+ (no activity with D-lactate) [Brown 2009]
Substrates and products in Aggregatibacter actinomycetemcomitans HK1651 and VT1169: L-lactate + NAD+ <=> pyruvate + NADH + H+ (no activity with D-lactate, activity of recombinant His6-tagged LctD is determined in the presence of the electron carriers 3-(4,5-dimethylthiazol-2-yl)-2,5-diphenyl-2H-tetrazolium bromide and phenazine methosulfate) [Brown 2009]

Protein in Caldicellulosiruptor bescii: B9MKZ8 [Chung 2014]
Application in Caldicellulosiruptor bescii: degradation (direct conversion of switchgrass to ethanol without conventional pretreatment of the biomass is accomplished by deletion of lactate dehydrogenase and heterologous expression of a Clostridium thermocellum bifunctional acetaldehyde/alcohol dehydrogenase. Whereas wild-type Caldicellulosiruptor bescii lacks the ability to make ethanol, 70% of the fermentation products in the engineered strain are ethanol (12.8 mM ethanol directly from 2% wt/vol switchgrass) with decreased production of acetate by 38% compared with wild-type) [Chung 2014]
Names used in Caldicellulosiruptor bescii: LDH [Chung 2014]

Protein in Enterococcus mundtii 15-1A: ldh (A0A1A6GB48) (isolated from Brassica rapa L. subsp. nipposinica (L.H. Bailey) Hanelt var. linearifolia; ldh (A0A1A6GB48): LDH-1; isolated from Brassica rapa L. subsp. nipposinica (L.H. Bailey) Hanelt var. linearifolia) [Matoba 2014]
Natural substrates and products in Enterococcus mundtii 15-1A: (S)-lactate + NAD+ <=> pyruvate + NADH + H+ [Matoba 2014]
Substrates and products in Enterococcus mundtii 15-1A: substrate binding structure, overview. The side chain of the Arg171 residue of LDH-2 seems to be important for the binding of pyruvate, pointing toward the pyruvate-binding site [Matoba 2014]

Protein in Streptococcus mutans serotype c UA159: ldh (P26283) [Baker 2015]
Natural substrates and products in Streptococcus mutans serotype c UA159: (S)-lactate + NAD+ <=> pyruvate + NADH + H+ [Baker 2015]; pyruvate + NADH + H+ <=> (S)-lactate + NAD+ [Baker 2015]

Protein in Bifidobacterium longum subsp. Longum: studied in [Chen 2018]
Function in Bifidobacterium longum subsp. Longum: metabolism (predominantly the conformational changes in the T to R transition start from the region near the active site, comprised of helix alphaC, helix alpha1/2G, helix alpha3G, and helix alpha2F, and proceed to other structural units, thus completing the global motion. The bottleneck for assembly is the formation of the correct orientational registry between the subunits, requiring contacts between the interface residues. These residues are part of the allostery wiring diagram) [Chen 2018]
Names used in Bifidobacterium longum subsp. Longum: LDH2 [Chen 2018]

Protein in Cardamine hirsuta / Raphanus sativus / Spinacia oleracea / Thlaspi arvense: studied in [Betsche 1979]
Source tissue in Cardamine hirsuta / Raphanus sativus / Spinacia oleracea / Thlaspi arvense: leaf [Betsche 1979]

Variants in site-directed mutagenesis, the mutation switches the nature of the residue from Amblyrhynchus cristatus to that of Iguana iguana, another Galapagos marine iguana, the mutation does not affect enzyme kinetics, overview: I283V [Fields 2008]; Amblyrhynchus cristatus (T9A) [Fields 2008]

Protein in Rhizopus delemar RA 99-880: studied in [Skory 2009]
Substrates and products in Rhizopus delemar RA 99-880: pyruvate + NADH + H+ -> lactate + NAD+ [Skory 2009]

Protein in Thermoanaerobacter ethanolicus JW 200: ldhL (B1A4R6) (gene ldhL) [Zhou 2010]
Natural substrates and products in Thermoanaerobacter ethanolicus JW 200: L-lactate + NAD+ <=> pyruvate + NADH + H+ [Zhou 2010]

Protein in Thermoanaerobacter mathranii: studied in [Yao 2010]
Application in Thermoanaerobacter mathranii: synthesis (Thermoanaerobacter mathranii can produce ethanol from lignocellulosic biomass at high temperatures. Deletion of the Ldh gene coding for lactate dehydrogenase eliminates an NADH oxidation pathway. To further facilitate NADH regeneration used for ethanol formation, a heterologous gene GldA encoding an NAD+-dependent glycerol dehydrogenase is expressed leading to increased ethanol yield in the presence of glycerol using xylose as a substrate. The metabolism of the cells is shifted toward the production of ethanol over acetate, hence restoring the redox balance. The recombinant enzyme acquired the capability to utilize glycerol as an extra carbon source in the presence of xylose resulting in a higher ethanol yield) [Yao 2010]

Protein in Thermoanaerobacterium saccharolyticum DSM 8691: Tsac_0416 (I3VSF1) [Lo 2015]
Substrates and products in Thermoanaerobacterium saccharolyticum DSM 8691: pyruvate + NADH + H+ -> (S)-lactate + NAD+ [Lo 2015]

Protein in no activity in Rubus idaeus / no activity in Taraxacum officinale / no activity in Zea mays: leaf [Betsche 1979]

Protein in Eimeria maxima: LDH (Q8I8U3) [Schaap 2004]

Protein in Eimeria tenella: LDH (Q8I8U4) [Schaap 2004]

Variants in site-directed mutagenesis, the mutations switch the nature of the residues from Amblyrhynchus cristatus to those of Iguana iguana, another Galapagos marine iguana, the mutation affects enzyme kinetics decreasing Km for pyruvate and kcat, overview: Amblyrhynchus cristatus (T9A/I283V) [Fields 2008]

Variants in unnamed organism: Amblyrhynchus cristatus [Fields 2008]

Protein in Acetivibrio thermocellus DSM 1237: studied in [Argyros 2011]

Protein in Thermoanaerobacter mathranii BG1: studied in [Yao 2010]

Protein in Parageobacillus thermoglucosidasius NCIMB 11955: studied in [Cripps 2009]

Protein in Caldicellulosiruptor bescii DSM 6725: B9MKZ8 [Chung 2014]

Protein in Lactiplantibacillus plantarum ATCC BAA-793: ldh2 (P59390) [Zhang 2018]

Protein in Fusarium graminearum PH-1: studied in [Chen 2019]

Protein in Lactobacillus acidophilus ATCC 700396: ldh1 (Q5FMB0) [Lee 2017]

Protein in Staphylococcus epidermidis ATCC 12228: ldh (Q8CMZ0) [Lee 2017]

Protein in Neisseria gonorrhoeae ATCC 700825: NGO_0904 (Q5F885), NGO_0905 (Q5F884), NGO_0906 (Q5F883) (Q5F885 i.e. oxidoreductase domain, Q5F884 i.e. LUD_dom domain-containing protein, Q5F883 i.e. (Fe-S)-binding protein) [Chen 2020]

Protein in Bifidobacterium longum subsp. Longum DSM 20219: studied in [Chen 2018]

References:
[Garvie 1980] Garvie, E.I. Bacterial lactate dehydrogenases (1980), Microbiol. Rev., 44, 106-139.
[Mou 1972] Mou, L.; Mulvena, D.P.; Jonas, H.A.; Jago, G.R. Purification and properties of nicotinamide adenine dinucleotide-dependent D- and L-lactate dehydrogenases in a group N streptococcus (1972), J. Bacteriol., 111, 392-396.
[Betsche 1979] Betsche, T.; Bosach, K.; Gerhardt, B. L-Lactate dehydrogenase from leaves of Capsella bursa-pastoris (L.) Med. I. Identification and partial characterization (1979), Planta, 146, 567-574.
[Schaap 2004] Schaap, D.; Arts, G.; Kroeze, J.; Niessen, R.; Roosmalen-Vos, S.V.; Spreeuwenberg, K.; Kuiper, C.M.; Beek-Verhoeven, N.V.; Kok, J.J.; Knegtel, R.M.; Vermeulen, A.N. An Eimeria vaccine candidate appears to be lactate dehydrogenase; characterization and comparative analysis (2004), Parasitology, 128, 603-616.
[Koiri 2008] Koiri, R.K.; Trigun, S.K.; Dubey, S.K.; Singh, S.; Mishra, L. Metal Cu(II) and Zn(II) bipyridyls as inhibitors of lactate dehydrogenase (2008), Biometals, 21, 117-126.
[Fields 2008] Fields, P.A.; Strothers, C.M.; Mitchell, M.A. Function of muscle-type lactate dehydrogenase and citrate synthase of the Galapagos marine iguana, Amblyrhynchus cristatus, in relation to temperature (2008), Comp. Biochem. Physiol. B, 150, 62-73.
[Li 2008] Li, X.; Jiang, B.; Pan, B.; Mu, W.; Zhang, T. Purification and partial characterization of Lactobacillus species SK007 lactate dehydrogenase (LDH) catalyzing phenylpyruvic acid (PPA) conversion into phenyllactic acid (PLA) (2008), J. Agric. Food Chem., 56, 2392-2399.
[Skory 2009] Skory, C.; Mertens, J.; Rich, J. Inhibition of Rhizopus lactate dehydrogenase by fructose 1,6-bisphosphate (2009), Enzyme Microb. Technol., 44, 242-247.
[Zhou 2010] Zhou, Q.; Shao, W.L. Molecular genetic characterization of the thermostable L-lactate dehydrogenase gene (ldhL) of Thermoanaerobacter ethanolicus JW200 and biochemical characterization of the enzyme (2010), Biochemistry (Moscow), 75, 526-530.
[Brown 2009] Brown, S.A.; Whiteley, M. Characterization of the L-lactate dehydrogenase from Aggregatibacter actinomycetemcomitans (2009), PLoS ONE, 4, e7864.
[Argyros 2011] Argyros, D.A.; Tripathi, S.A.; Barrett, T.F.; Rogers, S.R.; Feinberg, L.F.; Olson, D.G.; Foden, J.M.; Miller, B.B.; Lynd, L.R.; Hogsett, D.A.; Caiazza, N.C. High ethanol titers from cellulose by using metabolically engineered thermophilic, anaerobic microbes (2011), Appl. Environ. Microbiol., 77, 8288-8294.
[Yao 2010] Yao, S.; Mikkelsen, M.J. Metabolic engineering to improve ethanol production in Thermoanaerobacter mathranii (2010), Appl. Microbiol. Biotechnol., 88, 199-208.
[Lo 2015] Lo, J.; Zheng, T.; Hon, S.; Olson, D.G.; Lynd, L.R. The bifunctional alcohol and aldehyde dehydrogenase gene, adhE, is necessary for ethanol production in Clostridium thermocellum and Thermoanaerobacterium saccharolyticum (2015), J. Bacteriol., 197, 1386-1393.
[Cripps 2009] Cripps, R.E.; Eley, K.; Leak, D.J.; Rudd, B.; Taylor, M.; Todd, M.; Boakes, S.; Martin, S.; Atkinson, T. Metabolic engineering of Geobacillus thermoglucosidasius for high yield ethanol production (2009), Metab. Eng., 11, 398-408.
[Chung 2014] Chung, D.; Cha, M.; Guss, A.M.; Westpheling, J. Direct conversion of plant biomass to ethanol by engineered Caldicellulosiruptor bescii (2014), Proc. Natl. Acad. Sci. USA, 111, 8931-8936.
[Zhao 2013] Zhao, R.; Zheng, S.; Duan, C.; Liu, F.; Yang, L.; Huo, G. NAD-dependent lactate dehydrogenase catalyses the first step in respiratory utilization of lactate by Lactococcus lactis (2013), FEBS Open Bio, 3, 379-386.
[Matoba 2014] Matoba, Y.; Miyasako, M.; Matsuo, K.; Oda, K.; Noda, M.; Higashikawa, F.; Kumagai, T.; Sugiyama, M. An alternative allosteric regulation mechanism of an acidophilic L-lactate dehydrogenase from Enterococcus mundtii 15-1A (2014), FEBS open bio, 4, 834-847.
[Baker 2015] Baker, J.L.; Derr, A.M.; Faustoferri, R.C.; Quivey, R.G. Loss of NADH oxidase activity in Streptococcus mutans leads to Rex-mediated overcompensation in NAD+ regeneration by lactate dehydrogenase (2015), J. Bacteriol., 197, 3645-3657.
[Hiraka 2021] Hiraka, K.; Tsugawa, W.; Asano, R.; Yokus, M.A.; Ikebukuro, K.; Daniele, M.A.; Sode, K. Rational design of direct electron transfer type L-lactate dehydrogenase for the development of multiplexed biosensor (2021), Biosens. Bioelectron., 176, 112933 .
[Zhang 2018] Zhang, J.; Li, X. Novel strategy for phenyllactic acid biosynthesis from phenylalanine by whole cell recombinant Escherichia coli coexpressing L-phenylalanine oxidase and L-lactate dehydrogenase (2018), Biotechnol. Lett., 40, 165-171 .
[Chen 2019] Chen, W.; Wei, L.; Zhang, Y.; Shi, D.; Ren, W.; Zhang, Z.; Wang, J.; Shao, W.; Liu, X.; Chen, C.; Gao, Q. Involvement of the two L-lactate dehydrogenase in development and pathogenicity in Fusarium graminearum (2019), Curr. Genet., 65, 591-605 .
[Lee 2017] Lee, J.; In, J.; Park, J.; Shin, J.; Park, J.; Sung, B.; Sohn, J.; Seo, J.; Park, J.; Kim, S.; Kweon, D. Co-expression of two heterologous lactate dehydrogenases genes in Kluyveromyces marxianus for L-lactic acid production (2017), J. Biotechnol., 241, 81-86 .
[Chen 2020] Chen, N.H.; Ong, C.Y.; Osullivan, J.; Ibranovic, I.; Davey, K.; Edwards, J.L.; McEwan, A.G. Two distinct L-lactate dehydrogenases play a role in the survival of Neisseria gonorrhoeae in cervical epithelial cells (2020), J. Infect. Dis., 221, 449-453 .
[Chen 2018] Chen, J.; Thirumalai, D. Interface residues that drive allosteric transitions also control the assembly of L-lactate dehydrogenase (2018), J. Phys. Chem. B, 122, 11195-11205 .